Curated chemical-gene interactions, Comparative Toxicogenomics Database
Organism: Homo sapiens

Interactions in context:
- [gadolinium chloride results in increased abundance of the compound] which results in increased expression of ACACA mRNA (PMID 34878122)
- [gadolinium chloride results in increased abundance of the compound] which results in decreased expression of BCL2 protein (PMID 34878122)
- [gadolinium chloride results in increased abundance of the compound] which results in increased expression of BMAL1 protein (PMID 34878122)
- the compound inhibits the reaction [CACNA1G protein results in increased transport of Barium] (PMID 12163980)
- [gadolinium chloride results in increased abundance of the compound] which results in increased expression of CASP3 mRNA (PMID 34878122)
- CAT protein inhibits the reaction [the compound promotes the reaction [TRPC5 protein results in increased transport of Calcium]] (PMID 21127073)
- [gadolinium chloride results in increased abundance of the compound] which results in increased expression of CPT1A mRNA (PMID 34878122)
- [gadolinium chloride results in increased abundance of the compound] which results in increased expression of HIF1A mRNA (PMID 34878122)
- [gadolinium chloride results in increased abundance of the compound] which results in increased expression of IL1B mRNA (PMID 34878122)
- [gadolinium chloride results in increased abundance of the compound] which results in increased expression of IL6 mRNA (PMID 34878122)
- [gadolinium chloride results in increased abundance of the compound] which results in increased expression of NFE2L2 mRNA (PMID 34878122)
- [gadolinium chloride results in increased abundance of the compound] which results in increased expression of NFKB1 mRNA (PMID 34878122)
- [gadolinium chloride results in increased abundance of the compound] which results in increased expression of RELA protein (PMID 34878122)
- S100A6 protein affects the susceptibility to the compound (PMID 15068510)
- [gadolinium chloride results in increased abundance of the compound] which results in increased expression of SPP1 mRNA (PMID 34878122)
- [gadolinium chloride results in increased abundance of the compound] which results in increased expression of SQSTM1 mRNA (PMID 34878122)
- [gadolinium chloride results in increased abundance of the compound] which results in increased expression of TGFB1 mRNA (PMID 34878122)
- the compound affects the localization of and results in decreased activity of TRPC3 protein (PMID 16522635)
- 2-aminoethoxydiphenyl borate promotes the reaction [Resveratrol inhibits the reaction [the compound promotes the reaction [TRPC5 protein results in increased transport of Calcium]]] (PMID 21127073)
- Ascorbic Acid inhibits the reaction [the compound promotes the reaction [TRPC5 protein results in increased transport of Calcium]] (PMID 21127073)
- Calcium promotes the reaction [Resveratrol inhibits the reaction [the compound promotes the reaction [TRPC5 protein results in increased transport of Calcium]]] (PMID 21127073)
- the compound promotes the reaction [TRPC5 protein results in increased transport of Calcium] (PMID 21127073)
- Gallic Acid inhibits the reaction [the compound promotes the reaction [TRPC5 protein results in increased transport of Calcium]] (PMID 21127073)
- Resveratrol inhibits the reaction [the compound promotes the reaction [TRPC5 protein results in increased transport of Calcium]] (PMID 21127073)
- Resveratrol promotes the reaction [Ascorbic Acid inhibits the reaction [the compound promotes the reaction [TRPC5 protein results in increased transport of Calcium]]] (PMID 21127073)
- the compound inhibits the reaction [TRPM6 protein affects the reaction [1-oleoyl-2-acetylglycerol results in increased transport of Calcium]] (PMID 11988098)
- the compound inhibits the reaction [TRPV6 protein results in increased uptake of Calcium] (PMID 21146870)
- TRPV6 protein results in increased uptake of the compound (PMID 21146870)

Effects on cell and tissue processes:
- [gadolinium chloride results in increased abundance of the compound] which affects cell redox homeostasis, in Kidney Tubules, Proximal, Cell Line (PMID 34878122)
- [gadolinium chloride results in increased abundance of the compound] which affects glutathione metabolic process, in Kidney Tubules, Proximal, Cell Line (PMID 34878122)
- [gadolinium chloride results in increased abundance of the compound] which results in increased lipid droplet formation, in Kidney Tubules, Proximal, Cell Line (PMID 34878122)
- [gadolinium chloride results in increased abundance of the compound] which results in increased mitochondrial depolarization, in Kidney Tubules, Proximal, Cell Line, Mitochondria, Mitochondrial Membranes (PMID 34878122)
- [gadolinium chloride results in increased abundance of the compound] which results in increased positive regulation of apoptotic process, in Kidney Tubules, Proximal, Cell Line (PMID 34878122)
- [gadolinium chloride results in increased abundance of the compound] which results in increased positive regulation of autophagosome assembly, in Kidney Tubules, Proximal, Cell Line, Autophagosomes (PMID 34878122)
- [gadolinium chloride results in increased abundance of the compound] which results in increased positive regulation of cell death, in Kidney Tubules, Proximal, Cell Line (PMID 34878122)
- [gadolinium chloride results in increased abundance of the compound] which results in increased positive regulation of necrotic cell death, in Kidney Tubules, Proximal, Cell Line (PMID 34878122)
- the compound inhibits the reaction [Silver Nitrate results in increased positive regulation of necrotic cell death], in A549 Cells (PMID 32367270)
- [gadolinium chloride results in increased abundance of the compound] which affects regulation of lipid metabolic process, in Kidney Tubules, Proximal, Cell Line (PMID 34878122)

Compound: Gadolinium (MeSH D005682)
